Left side:
- 5alpha-androstan-3,11,17-trione [5alpha-Androstane-3,11,17-trione]: CHEBI:34463; formula C19H26O3, charge 0; SMILES C[C@]12CCC(=O)C[C@@H]1CC[C@@H]1[C@@H]2C(=O)C[C@]2(C)C(=O)CC[C@@H]12
- NADPH [NADPH(4−)]: CHEBI:57783; formula C21H26N7O17P3, charge -4; SMILES NC(=O)C1=CN([C@@H]2O[C@H](COP(=O)([O-])OP(=O)([O-])OC[C@H]3O[C@@H](n4cnc5c(N)ncnc54)[C@H](OP(=O)([O-])[O-])[C@@H]3O)[C@@H](O)[C@H]2O)C=CC1
- H(+) [hydron]: CHEBI:15378; formula H, charge 1; SMILES [H+]
Right side:
- 3beta-hydroxy-5alpha-androstan-11,17-dione [11-ketoepiandrosterone]: CHEBI:234450; formula C19H28O3, charge 0; SMILES C[C@]12CC[C@H](O)C[C@@H]1CC[C@@H]1[C@@H]2C(=O)C[C@]2(C)C(=O)CC[C@@H]12
- NADP(+) [NADP(3−)]: CHEBI:58349; formula C21H25N7O17P3, charge -3; SMILES NC(=O)c1ccc[n+]([C@@H]2O[C@H](COP(=O)([O-])OP(=O)([O-])OC[C@H]3O[C@@H](n4cnc5c(N)ncnc54)[C@H](OP(=O)([O-])[O-])[C@@H]3O)[C@@H](O)[C@H]2O)c1
Reaction SMILES (left to right): [H][C@@]12CC[C@@]3([H])[C@]4([H])CCC(=O)[C@@]4(C)CC(=O)[C@]3([H])[C@@]1(C)CCC(=O)C2.NC(=O)C1=CN([C@@H]2O[C@H](COP(=O)([O-])OP(=O)([O-])OC[C@H]3O[C@@H](N4C=NC5=C4N=CN=C5N)[C@H](OP(=O)([O-])[O-])[C@@H]3O)[C@@H](O)[C@H]2O)C=CC1.[H+]>>[H][C@@]12CC[C@@]3([H])[C@]4([H])CCC(=O)[C@@]4(C)CC(=O)[C@]3([H])[C@@]1(C)CC[C@H](O)C2.NC(=O)C1=CC=C[N+]([C@@H]2O[C@H](COP(=O)([O-])OP(=O)([O-])OC[C@H]3O[C@@H](N4C=NC5=C4N=CN=C5N)[C@H](OP(=O)([O-])[O-])[C@@H]3O)[C@@H](O)[C@H]2O)=C1
Status: approved, chemically balanced.

Enzymes curated in Swiss-Prot (4 proteins, 4 organisms):
- Homo sapiens (Human): AKR1C4, Aldo-keto reductase family 1 member C4 (P17516; physiological direction left-to-right; experimental; PMID:31926269)
- Bos taurus (Bovine): AKR1C4, Aldo-keto reductase family 1 member C4 (P52898; physiological direction left-to-right; by similarity)
- Macaca fascicularis (Crab-eating macaque) (Cynomolgus monkey): AKR1C4, Aldo-keto reductase family 1 member C4 (Q95JH5; physiological direction left-to-right; by similarity)
- Macaca fuscata fuscata (Japanese macaque): AKR1C4, Aldo-keto reductase family 1 member C4 (Q95JH4; physiological direction left-to-right; by similarity)

Literature: PMID:31926269

These participants make up RHEA:85555: 5alpha-androstan-3,11,17-trione + NADPH + H(+) = 3beta-hydroxy-5alpha-androstan-11,17-dione + NADP(+)
Gene Ontology function: GO:0000253 3-beta-hydroxysteroid 3-dehydrogenase (NADP+) activity
Specific form of: a 3beta-hydroxysteroid + NADP(+) = a 3-oxosteroid + NADPH + H(+) (RHEA:34787)
